Organism: Streptococcus thermophilus (strain CNRZ 1066)

Sub-pathway: UMP from uracil
Step 1 of 1: Uracil phosphoribosyltransferase, gene upp (str0355), UniProt Q5M1A9, EC 2.4.2.9
  UMP + diphosphate = 5-phospho-alpha-D-ribose 1-diphosphate + uracil [RHEA:13017]
  Cofactors: Mg(2+)
  Regulation: Allosterically activated by GTP.
  Function: Catalyzes the conversion of uracil and 5-phospho-alpha-D-ribose 1-diphosphate (PRPP) to UMP and diphosphate.
  Evidence for the pathway: by sequence model

Sub-pathway: UMP from uridine
Step 1 of 1: Uridine kinase, gene udk (str1260), UniProt Q5LZ98, EC 2.7.1.48
  uridine + ATP = UMP + ADP + H(+) [RHEA:16825]
  cytidine + ATP = CMP + ADP + H(+) [RHEA:24674]
  Location: Cytoplasm
  Evidence for the pathway: by sequence model

Pathway: UMP biosynthesis via salvage pathway (pyrimidine metabolism) in Streptococcus thermophilus (strain CNRZ 1066).
